Pathway figure: Complement Pathway: New Insights into Immunometabolic Signaling in Diabetic Kidney Disease
Paper: The Complement Pathway: New Insights into Immunometabolic Signaling in Diabetic Kidney Disease. Sih Min Tan, et al. Antioxid Redox Signal.  October 2022;37(10-12):781-801. PMC9587781, F1
Possible Homo sapiens genes, matched automatically to the figure's text: C3, C2, C5, C5AR1, C6, C7, C9

Caption: The complement cascade. The complement cascade can be activated via the classical (immune complexes), lectin (ficolins/collectin-K1/MBL), and alternative (spontaneous C3 hydrolysis) pathways. The classical and lectin pathways generate C4bC2a C3 convertase whereas the alternative pathway forms C3bBb C3 convertase, both of which cleave C3 molecules to form C3a and C3b. C3b can interact with factor B (FB), facilitating the cleavage of factor B into Ba and Bb by factor D (FD) to continuously cleave C3 molecules in a self-amplification loop. C3 convertases form multimeric complexes with additional C3b molecules to form C5 convertases, C3b2Bb to cleave C5 to C5a and C5b. C5b then binds to C6, C7, C8, and C9 to form C5b-9, the MAC. C3b acts as an opsonin that leads to the phagocytosis of invading microbes. The anaphylatoxins C3a and C5a are the main effector molecules of the complement cascades and exert their effector functions through binding and activation of their G-protein-coupled receptors, C3aR and C5aR1, resulting in the release of pro-inflammatory and chemoattractant signals. MAC, membrane attack complex; MBL, mannose-binding lectin. Color images are available online.
